MNXR187155: reaction in the MetaNetX namespace

Reaction: 7,2'-dihydroxy-4',5'-methylenedioxyisoflav-3-ene + H2O = 7,2,2'-trihydroxy-4',5'-methylenedioxyisoflav-3-ene
Mass and charge balanced.
Compounds:
- 7,2'-dihydroxy-4',5'-methylenedioxyisoflav-3-ene (MNXM147871; metacycM:CPD-17616), C16H12O5, charge 0, SMILES OC1=CC=C2C=C(C3=C(O)C=C4OCOC4=C3)COC2=C1
- H2O (WATER; mnx:WATER), H2O, charge 0, SMILES [H]O[H]
- 7,2,2'-trihydroxy-4',5'-methylenedioxyisoflav-3-ene (MNXM818484; metacycM:CPD-20040), C16H14O6, charge 0, SMILES OC1=CC=C2C[C@@](O)(C3=C(O)C=C4OCOC4=C3)COC2=C1
EC numbers: 4.2.1

The same reaction in each source database:
- MetaCyc RXN-18745: 7,2'-dihydroxy-4',5'-methylenedioxyisoflav-3-ene + H2O => 7,2,2'-trihydroxy-4',5'-methylenedioxyisoflav-3-ene
- ModelSEED rxn46916: H2O + 7,2'-dihydroxy-4',5'-methylenedioxyisoflav-3-ene = 7,2,2'-trihydroxy-4',5'-methylenedioxyisoflav-3-ene
